Exchange and demand reactions in Crypthecodinium cohnii
Subsystem of Berzins2022 - Crypthecodinium cohnii medium scale model (BioModels MODEL2112300001), a genome-scale metabolic model of Crypthecodinium cohnii. It holds 14 reactions.

Boundary reactions, cytoplasm, leaves the system: Biomass: total; (4Z,7Z,10Z,13Z,16Z,19Z)-Docosahexaenoic acid.
Boundary reactions, extracellular, leaves the system: CO2; (S)-Malate.
Boundary reactions, extracellular, closed by default: Ethanol; Acetate.
Boundary reactions, extracellular, enters the system: D-Glucose.
Boundary reactions, cytoplasm, both ways: Ammonia; H2O; Oxygen; H+.
Boundary reactions, cytoplasm, closed by default: Glycerol.
Boundary reactions, mitochondrion, both ways: H+.
Boundary reactions, extracellular, both ways: H+.